ModelSEED biochemistry: compounds

N-arachidonoyl-L-methionine (cpd45606): formula C25H40NO3S, charge -1, mass 434.656; SMILES CCCCC/C=C\C/C=C\C/C=C\C/C=C\CCCC(=O)N[C@@H](CCSC)C(=O)[O-]; InChIKey WZCXUDQEQOUFRB-CDBDZTKNSA-M; synonyms N-arachidonoylmethionine; arachidonoyl Met; arachidonoyl methionine; MetaCyc CPD-25779
2-keto-3-deoxyxylonate (cpd45607): MetaCyc CPD0-2703
N-palmitoyl-L-tyrosine (cpd45608): formula C25H40NO4, charge -1, mass 418.595; SMILES CCCCCCCCCCCCCCCC(=O)N[C@@H](Cc1ccc(O)cc1)C(=O)[O-]; InChIKey IPAZGTSTZYXZAT-QHCPKHFHSA-M; synonyms N-palmitoyl Tyr; N-palmitoyltyrosine; palmitoyl Tyr; MetaCyc CPD-25812
N-arachidonoyl-L-glutamate (cpd45609): formula C25H37NO5, charge -2, mass 431.571; SMILES CCCCC/C=C\C/C=C\C/C=C\C/C=C\CCCC(=O)N[C@@H](CCC(=O)[O-])C(=O)[O-]; InChIKey IQKGZNHDNWUCTC-HUDVFFLJSA-L; synonyms N-arachidonoylglutamate; arachidonoyl Glu; arachidonoyl glutamate; MetaCyc CPD-25775
N-arachidonoyl-L-proline (cpd45611): formula C25H38NO3, charge -1, mass 400.58; SMILES CCCCC/C=C\C/C=C\C/C=C\C/C=C\CCCC(=O)N1CCC[C@H]1C(=O)[O-]; InChIKey KXOCXVGPQMPJFO-PYLLGFJESA-M; synonyms N-(5Z,8Z,11Z,14Z)-eicosatetraenoyl-L-proline; N-(5Z,8Z,11Z,14Z)-icosatetraenoyl-L-proline; N-arachidonoylproline; arachidonoyl Pro; MetaCyc CPD-24667
ansamitocinoside P4 (cpd45612): formula C38H53ClN2O14, charge 0, mass 797.295; SMILES COc1cc2cc(c1Cl)N([C@H]1O[C@H](CO)[C@@H](O)[C@H](O)[C@H]1O)C(=O)C[C@H](OC(=O)CC(C)C)[C@]1(C)O[C@H]1[C@H](C)[C@@H]1C[C@@](O)(NC(=O)O1)[C@H](OC)/C=C/C=C(\C)C2; InChIKey WXGVJZGARBVDOE-JOXVHEQGSA-N; synonyms AGP-4; MetaCyc CPD-25405
ansamitocinoside P2 (cpd45613): formula C36H49ClN2O14, charge 0, mass 769.241; SMILES CCC(=O)O[C@H]1CC(=O)N([C@H]2O[C@H](CO)[C@@H](O)[C@H](O)[C@H]2O)c2cc(cc(OC)c2Cl)C/C(C)=C/C=C/[C@@H](OC)[C@@]2(O)C[C@H](OC(=O)N2)[C@@H](C)[C@@H]2O[C@@]12C; InChIKey BTDUKKIERMMEAH-QMHPZLKXSA-N; synonyms AGP-2; MetaCyc CPD-25404
ansamitocinoside P1 (cpd45614): formula C35H47ClN2O14, charge 0, mass 755.214; SMILES COc1cc2cc(c1Cl)N([C@H]1O[C@H](CO)[C@@H](O)[C@H](O)[C@H]1O)C(=O)C[C@H](OC(C)=O)[C@]1(C)O[C@H]1[C@H](C)[C@@H]1C[C@@](O)(NC(=O)O1)[C@H](OC)/C=C/C=C(\C)C2; InChIKey HWWYASCPLQENSC-UGWVZHJNSA-N; synonyms AGP-1; MetaCyc CPD-25403
4''-carbamoyl-ansamitocinoside P3 (cpd45615): formula C38H52ClN3O15, charge 0, mass 826.293; SMILES COc1cc2cc(c1Cl)N([C@H]1O[C@H](CO)[C@@H](OC(N)=O)[C@H](O)[C@H]1O)C(=O)C[C@H](OC(=O)C(C)C)[C@]1(C)O[C@H]1[C@H](C)[C@@H]1C[C@@](O)(NC(=O)O1)[C@H](OC)/C=C/C=C(\C)C2; InChIKey PULZTTSKUYCAPJ-YRYPNCGZSA-N; MetaCyc CPD-25410; reaction: Phosphate + 4''-carbamoyl-ansamitocinoside P3 => Carbamoylphosphate + ansamitocinoside P3 (rxn60693)
(+)-usnate (cpd45616): formula C18H15O7, charge -1, mass 342.304; SMILES CC(=O)C1=C([O-])C=C2Oc3c(C(C)=O)c(O)c(C)c(O)c3[C@@]2(C)C1=O; InChIKey WEYVVCKOOFYHRW-SFHVURJKSA-M; synonyms (9bR)-2,6-diacetyl-3,7,9-trihydroxy-8,9b-dimethyldibenzo[b,d]furan-1(9bH)-one; (R)-usnate; (R)-usnic acid; D-usnic acid; MetaCyc CPD-25233
N-arachidonoyl-L-asparagine (cpd45617): formula C24H37N2O4, charge -1, mass 417.567; SMILES CCCCC/C=C\C/C=C\C/C=C\C/C=C\CCCC(=O)N[C@@H](CC(N)=O)C(=O)[O-]; InChIKey DXPVRFUPSBCYHB-UPQKDGGNSA-M; synonyms N-(5Z,8Z,11Z,14Z)-eicosatetraenoyl-L-asparagine; N-(5Z,8Z,11Z,14Z)-icosatetraenoyl-L-asparagine; arachidonoyl Asn; MetaCyc CPD-25772
sennidin A (cpd45618): formula C30H14O10, charge -4, mass 536.45; SMILES O=C([O-])c1cc(O)c2c(=O)c3c(O)cccc3[c-](-[c-]3c4cccc(O)c4c(=O)c4c(O)cc(C(=O)[O-])cc43)c2c1; InChIKey HHNAUGXQMNOGMB-UHFFFAOYSA-L; MetaCyc CPD-21678
sennidin D (cpd45619): formula C30H17O9, charge -3, mass 523.475; SMILES O=C([O-])c1cc(O)c2c(=O)c3c(O)cccc3[c-](-[c-]3c4cccc(O)c4c(=O)c4c(O)cc(CO)cc43)c2c1; InChIKey UYADZDVSQSYEBM-UHFFFAOYSA-M; MetaCyc CPD-21681
sennidin C (cpd45620): formula C30H17O9, charge -3, mass 523.475; SMILES O=C([O-])c1cc(O)c2c(=O)c3c(O)cccc3[c-](-[c-]3c4cccc(O)c4c(=O)c4c(O)cc(CO)cc43)c2c1; InChIKey UYADZDVSQSYEBM-UHFFFAOYSA-M; MetaCyc CPD-21680
sennidin B (cpd45621): formula C30H14O10, charge -4, mass 536.45; SMILES O=C([O-])c1cc(O)c2c(=O)c3c(O)cccc3[c-](-[c-]3c4cccc(O)c4c(=O)c4c(O)cc(C(=O)[O-])cc43)c2c1; InChIKey HHNAUGXQMNOGMB-UHFFFAOYSA-L; MetaCyc CPD-21679
N-palmitoyl-L-histidine (cpd45622): formula C22H39N3O3, charge 0, mass 392.56; SMILES CCCCCCCCCCCCCCCC(=O)N[C@@H](Cc1c[nH]c[nH+]1)C(=O)[O-]; InChIKey XHUZOURAPKCNRA-FQEVSTJZSA-N; synonyms N-palmitoyl His; N-palmitoylhistidine; palmitoyl His; MetaCyc CPD-25806
N4-acetylcytosine (cpd45623): MetaCyc CPD0-2681
N-palmitoyl-L-leucine (cpd45624): formula C22H42NO3, charge -1, mass 368.579; SMILES CCCCCCCCCCCCCCCC(=O)N[C@@H](CC(C)C)C(=O)[O-]; InChIKey UEWVQOCQZFYTBW-FQEVSTJZSA-M; synonyms N-(hexadecanoyl)-L-leucine; N-palmitoyl Leu; N-palmitoylleucine; MetaCyc CPD-25766
N-palmitoyl-L-aspartate (cpd45625): formula C20H35NO5, charge -2, mass 369.5; SMILES CCCCCCCCCCCCCCCC(=O)N[C@@H](CC(=O)[O-])C(=O)[O-]; InChIKey ZYJZBFYRVKLOAA-KRWDZBQOSA-L; synonyms N-palmitoyl Asp; N-palmitoylaspartate; palmitoyl Asp; MetaCyc CPD-25803
N-arachidonoyl-L-tryptophan (cpd45626): formula C31H41N2O3, charge -1, mass 489.676; SMILES CCCCC/C=C\C/C=C\C/C=C\C/C=C\CCCC(=O)N[C@@H](Cc1c[nH]c2ccccc12)C(=O)[O-]; InChIKey NHJHKGJPVQFCSJ-ZUXYRNLBSA-M; synonyms N-arachidonoyltryptophan; arachidonoyl Trp; arachidonoyl tryptophan; MetaCyc CPD-25783
2,3-dihydrotabersonine (cpd45627): formula C21H27N2O2, charge 1, mass 339.456; SMILES CC[C@]12C=CC[NH+]3CC[C@@]4(c5ccccc5NC4C(C(=O)OC)C1)[C@@H]32; InChIKey KLPWBLUBMBDQRI-VHHRJSTASA-O; MetaCyc CPD-21570
N-oleoyl-L-valine (cpd45628): formula C23H42NO3, charge -1, mass 380.59; SMILES CCCCCCCC/C=C\CCCCCCCC(=O)N[C@H](C(=O)[O-])C(C)C; InChIKey LRQPUGFHAACUMH-GJCOWUBNSA-M; synonyms N-(9Z-octadecenoyl)-L-valine; N-[(9Z)-octadecenoyl]-L-valine; N-oleoyl Val; N-oleoylvaline; MetaCyc CPD-25762
(S)-N-methyltetrahydropalmatine (cpd45629): formula C22H28NO4, charge 1, mass 370.467; SMILES COc1cc2c(cc1OC)[C@@H]1Cc3ccc(OC)c(OC)c3C[N+]1(C)CC2; InChIKey BMQBFTBKHPYZFM-XNUZUHMRSA-N; MetaCyc CPD-25923; reaction: S-Adenosyl-L-methionine + Tetrahydropalmatine <=> S-Adenosyl-homocysteine + (S)-N-methyltetrahydropalmatine (rxn58751)
N-palmitoyl-L-threonine (cpd45630): formula C20H38NO4, charge -1, mass 356.524; SMILES CCCCCCCCCCCCCCCC(=O)N[C@H](C(=O)[O-])[C@@H](C)O; InChIKey JOIXCEREMHWULC-MJGOQNOKSA-M; synonyms N-palmitoyl Thr; N-palmitoylthreonine; palmitoyl Thr; MetaCyc CPD-25800
N-arachidonoyl-L-isoleucine (cpd45631): formula C26H42NO3, charge -1, mass 416.623; SMILES CCCCC/C=C\C/C=C\C/C=C\C/C=C\CCCC(=O)N[C@H](C(=O)[O-])[C@@H](C)CC; InChIKey PDJHDVCMHSOQTA-JIAPQDDQSA-M; synonyms arachidonoyl Ile; MetaCyc CPD-25759
N-palmitoyl-L-serine (cpd45632): formula C19H36NO4, charge -1, mass 342.498; SMILES CCCCCCCCCCCCCCCC(=O)N[C@@H](CO)C(=O)[O-]; InChIKey BFVRFWIQTACAPT-KRWDZBQOSA-M; synonyms N-palmitoyl Ser; N-palmitoyllserine; palmitoyl Ser; MetaCyc CPD-25813
N-oleoyl-L-threonine (cpd45633): formula C22H40NO4, charge -1, mass 382.562; SMILES CCCCCCCC/C=C\CCCCCCCC(=O)N[C@H](C(=O)[O-])[C@@H](C)O; InChIKey NEMXEZCVUJCXDQ-PCXBEVNGSA-M; synonyms N-oleoyl Thr; N-oleoylthreonine; oleoyl Thr; MetaCyc CPD-25794
N-arachidonoyl-L-histidine (cpd45634): formula C26H39N3O3, charge 0, mass 440.604; SMILES CCCCC/C=C\C/C=C\C/C=C\C/C=C\CCCC(=O)N[C@@H](Cc1c[nH]c[nH+]1)C(=O)[O-]; InChIKey ABUCWBYLNFOFEI-UGLSNKNVSA-N; synonyms N-arachidonoylhistidine; arachidonoyl His; arachidonoyl histidine; MetaCyc CPD-25777
N-oleoyl-L-proline (cpd45635): formula C23H40NO3, charge -1, mass 378.574; SMILES CCCCCCCC/C=C\CCCCCCCC(=O)N1CCC[C@H]1C(=O)[O-]; InChIKey WQCMZYCKACKLDL-YUQDSPFASA-M; synonyms (2S)-1-[(Z)-octadec-9-enoyl]pyrrolidine-2-carboxylate; N-(9Z-octadecenoyl)-L-proline; N-[(9Z)-octadecenoyl]-L-proline; N-oleoylproline; MetaCyc CPD-24724
17-hydroxy-1-oxo-2,3-secoandrostan-3-oate (cpd45636): formula C19H29O4, charge -1, mass 321.436; SMILES CC(=O)[C@@]1(C)[C@H](CC(=O)[O-])CC[C@H]2[C@@H]3CC[C@H](O)[C@@]3(C)CC[C@@H]21; InChIKey UVMGMKYQPLCEGR-LUJOEAJASA-M; synonyms 2,3-SAOA; MetaCyc CPD-23376; reaction: H2O + 17beta-hydroxyandrostan-1,3-dione => 17-hydroxy-1-oxo-2,3-secoandrostan-3-oate (rxn59737)
4-chloro-2,5-dihydroxybenzoate (cpd45638): formula C7H4ClO4, charge -1, mass 187.559; SMILES O=C([O-])c1cc(O)c(Cl)cc1O; InChIKey DYJBRHDJGHQNNZ-UHFFFAOYSA-M; MetaCyc CPD-22740
5-chloro-2,6-dihydroxybenzoate (cpd45639): formula C7H4ClO4, charge -1, mass 187.559; SMILES O=C([O-])c1c(O)ccc(Cl)c1O; InChIKey DSGFVWJTKIEIDU-UHFFFAOYSA-M; MetaCyc CPD-22741
4-hydroxy-butan-2-one (cpd45641): formula C4H8O2, charge 0, mass 88.106; SMILES CC(=O)CCO; InChIKey LVSQXDHWDCMMRJ-UHFFFAOYSA-N; synonyms 4-hydroxy-2-butanone; MetaCyc CPD-25463
3-tridecanone (cpd45642): formula C13H26O, charge 0, mass 198.348; SMILES CCCCCCCCCCC(=O)CC; InChIKey ZDIXOWNDGFVYNK-UHFFFAOYSA-N; synonyms ethyl n-decyl ketone; tridecan-3-one; MetaCyc CPD-23547
3-pentadecanone (cpd45643): formula C15H30O, charge 0, mass 226.401; SMILES CCCCCCCCCCCCC(=O)CC; InChIKey YELXTWKVTZTDCM-UHFFFAOYSA-N; synonyms dodecylethyl ketone; pentadecan-3-one; MetaCyc CPD-23549
1-hydroxy-1-phenylpropan-2-one (cpd45644): formula C9H10O2, charge 0, mass 150.177; SMILES CC(=O)C(O)c1ccccc1; InChIKey ZBFFNPODXBJBPW-UHFFFAOYSA-N; synonyms 1-hydroxy-1-phenyl-2-propanone; 1-hydroxy-1-phenylacetone; 1-phenylacetylcarbinol; phenylacetylcarbinol; MetaCyc CPD-23454; reaction: Methanamine + 1-hydroxy-1-phenylpropan-2-one => H2O + H+ + (R)-2-Methylimino-1-phenylpropan-1-ol (rxn60327)
P. gingivalis O-LPS (cpd45645): formula C242H425N5O150P5R, charge -6; SMILES *O[C@H]1[C@@H](O)[C@@H](CO)O[C@H](OC[C@H]2O[C@H](O[C@H]3[C@H](O)[C@H](O)[C@H](O[C@H]4[C@@H](O)[C@@H](CO)O[C@@H](O[C@H]5[C@@H](O)[C@@H](CO)O[C@H](OC[C@H]6O[C@H](O[C@H]7[C@H](O)[C@H](O)[C@H](O[C@H]8[C@@H](O)[C@@H](CO)O[C@@H](O[C@H]9[C@@H](O)[C@@H](CO)O[C@H](OC[C@H]%10O[C@H](O[C@H]%11[C@H](O)[C@H](O)[C@H](O[C@H]%12[C@@H](O)[C@@H](CO)O[C@H](O[C@@H]%13[C@H](O)[C@@H](O[C@@H]%14[C@H](O)[C@@H](O[C@@H]%15[C@H](O)[C@@H](O[C@@H]%16[C@H](O)[C@@H](O[C@@H]%17[C@H](O)[C@@H](O[C@@H]%18[C@H](O)[C@@H](O[C@@H]%19[C@H](O)[C@@H](O[C@@H]%20[C@H](O)[C@@H](O[C@@H](CO[C@H]%21O[C@H](CO)[C@@H](O)[C@@H](O)[C@H]%21[NH3+])COP(=O)([O-])O[C@H]%21[C@@H]([C@H](O)CO)O[C@@](OC[C@H]%22O[C@@H](OC[C@H]%23O[C@H](OP(=O)([O-])[O-])[C@H](NC(=O)C[C@H](O)CCCCCCCCCCCC(C)C)[C@@H](OC(=O)C[C@H](O)CCCCCCCCCCCCC)[C@@H]%23O)[C@H](NC(=O)C[C@@H](CCCCCCCCCCCC(C)C)OC(=O)CCCCCCCCCCCCCCC)[C@@H](OC(=O)C[C@H](O)CCCCCCCCCC(C)C)[C@@H]%22OP(=O)([O-])[O-])(C(=O)[O-])C[C@H]%21O[C@]%21(C(=O)[O-])C[C@@H](O)[C@@H](O)[C@@H]([C@H](O)CO)O%21)O[C@H](CO)[C@H]%20O)O[C@H](COP(=O)([O-])OCC[NH3+])[C@H]%19O)O[C@H](COP(=O)([O-])OCC[NH3+])[C@H]%18O)O[C@H](CO)[C@H]%17O)O[C@H](CO)[C@H]%16O)O[C@H](CO)[C@H]%15O)O[C@H](CO)[C@H]%14O)O[C@H](CO)[C@H]%13O)[C@@H]%12O)O[C@@H]%11C)[C@H](O)[C@@H](O)[C@@H]%10O)[C@@H]9O)[C@@H]8O)O[C@@H]7C)[C@H](O)[C@@H](O)[C@@H]6O)[C@@H]5O)[C@@H]4O)O[C@@H]3C)[C@H](O)[C@@H](O)[C@@H]2O)[C@@H]1O; MetaCyc CPD-24250; reaction: Porphyromonas gingivalis W50 O antigen + P. gingivalis capped core I-lipid A (penta-acylated) <=> H+ + Bactoprenyl diphosphate + P. gingivalis O-LPS (rxn57010)
hydrolyzed erythromycin A (cpd45646): formula C37H69NO14, charge 0, mass 751.95; SMILES CC[C@H](O)C(C)(O)[C@H](O)[C@@H](C)C(=O)[C@H](C)CC(C)(O)[C@H](O[C@@H]1O[C@H](C)C[C@H]([NH+](C)C)[C@H]1O)[C@@H](C)[C@H](O[C@H]1C[C@@](C)(OC)[C@@H](O)[C@H](C)O1)[C@@H](C)C(=O)[O-]; InChIKey HFOWQTSULPOIHU-FTRCVCGRSA-N; MetaCyc CPD-22696; reaction: H+ + hydrolyzed erythromycin A => H2O + Abomacetin (rxn59853)
[(2R)-2-aminopropan-3-yl]-amino-PLP (cpd45647): formula C11H14N3O8P, charge -2, mass 347.221; SMILES Cc1ncc(COP(=O)([O-])[O-])c(/C=N/OC[C@@H]([NH3+])C(=O)[O-])c1O; InChIKey WQGQGXBOFDDICF-SZXKMDQZSA-L; MetaCyc CPD-24783; reaction: [(2R)-2-aminopropan-3-yl]-amino-PLP => H+ + [(2R)-3-(aminooxy)-propan-2-yl]-amino-PLP (rxn58498)